Taurine and hypotaurine metabolism in Papiliotrema laurentii
Subsystem of papla-GEM, a genome-scale metabolic model of Papiliotrema laurentii. It holds 2 reactions and 2 genes.

1. g-glutamyltransferase (r_0457), EC 2.3.2.2, 3.4.19.13
   glutathione + L-alanine -> L-cysteinylglycine + L-gamma-glutamyl-L-alanine  (cytoplasm)
   Genes: PAPLA_02433
   MetaNetX MNXR100451;MNXR100452

2. glutamate dehydrogenase (NAD) (r_0470), EC 1.4.1.2
   H2O + L-glutamate + NAD -> 2-oxoglutarate + ammonium + H+ + NADH  (cytoplasm)
   Genes: PAPLA_02490
   Rhea 15133; KEGG R00243; MetaNetX MNXR100085

Genes: PAPLA_02433, PAPLA_02490